# bhd1

Organism: Schizosaccharomyces pombe
Source: Gene Ontology annotations (PomBase)

Regulated targets (1):
- gtr2 (SPCC777.05), RagC/D GTPase Gtr2: target of GTPase activator activity, orthology

Regulator gene: SPBC24C6.08c, folliculin bhd1
